Reaction: a 1-long-chain acyl-glycerone 3-phosphate + CoA = a long-chain fatty acyl-CoA + dihydroxyacetone phosphate
Not balanced or not checked.
Compounds:
- a 1-long-chain acyl-glycerone 3-phosphate (MNXM164687; metacycM:CPD-415), C16H28O7P*, charge -2, SMILES [*]CCCCCCCCCCCCC(=O)OCC(=O)COP(=O)([O-])[O-]
- CoA (MNXM727276; chebi:57287), C21H32N7O16P3S, charge -4, SMILES CC(C)(COP(=O)([O-])OP(=O)([O-])OC[C@H]1O[C@@H](N2C=NC3=C2N=CN=C3N)[C@H](O)[C@@H]1OP(=O)([O-])[O-])[C@@H](O)C(=O)NCCC(=O)NCCS
- a long-chain fatty acyl-CoA (MNXM734221; metacycM:Long-Chain-Acyl-CoAs), C34H55N7O17P3S*, charge -4, SMILES [*]CCCCCCCCCCCCC(=O)SCCNC(=O)CCNC(=O)[C@H](O)C(C)(C)COP(=O)([O-])OP(=O)([O-])OC[C@H]1O[C@@H](N2C=NC3=C2N=CN=C3N)[C@H](O)[C@@H]1OP(=O)([O-])[O-]
- dihydroxyacetone phosphate (MNXM77; chebi:57642), C3H5O6P, charge -2, SMILES O=C(CO)COP(=O)([O-])[O-]

The same reaction in each source database:
- MetaCyc: a long-chain fatty acyl-CoA + glycerone phosphate => a 1-long-chain acyl-glycerone 3-phosphate + coenzyme A
- ModelSEED: Glycerone-phosphate + Long-Chain-Acyl-CoAs = CoA + CPD-415

Names: glycerone-phosphate O-acyltransferase
EC numbers: 2.3.1.42 (glycerone-phosphate O-acyltransferase)
Source identifiers: MetaCyc 2.3.1.42-RXN, ModelSEED rxn48179
MetaNetX MNXR115072
